Reaction: divinyl chlorophyllide a (MNXM1107681) + NADP(+) (MNXM5) = Photon (417 to 472 nm, indigo/blue) (MNXM145796) + NADPH (MNXM738702) + Divinylprotochlorophyllide (MNXM741308)
Not balanced or not checked.
Compounds:
- divinyl chlorophyllide a (MNXM1107681; chebi:38259), C35H32MgN4O5, charge 0, SMILES C=CC1=C(C)C2=CC3=[N+]4C(=C5C6=C(C(=O)[C@@H]5C(=O)OC)C(C)=C5C=C7C(C=C)=C(C)C8=[N+]7[Mg-2]4(N2C1=C8)N56)[C@@H](CCC(=O)O)[C@@H]3C
- NADP(+) (MNXM5; chebi:58349), C21H25N7O17P3, charge -3, SMILES NC(=O)C1=CC=C[N+]([C@@H]2O[C@H](COP(=O)([O-])OP(=O)([O-])OC[C@H]3O[C@@H](N4C=NC5=C4N=CN=C5N)[C@H](OP(=O)([O-])[O-])[C@@H]3O)[C@@H](O)[C@H]2O)=C1
- Photon (417 to 472 nm, indigo/blue) (MNXM145796; biggM:photon450)
- NADPH (MNXM738702; chebi:57783), C21H26N7O17P3, charge -4, SMILES NC(=O)C1=CN([C@@H]2O[C@H](COP(=O)([O-])OP(=O)([O-])OC[C@H]3O[C@@H](N4C=NC5=C4N=CN=C5N)[C@H](OP(=O)([O-])[O-])[C@@H]3O)[C@@H](O)[C@H]2O)C=CC1
- Divinylprotochlorophyllide (MNXM741308; seedM:cpd08631), C35H29MgN4O5, charge -1, SMILES C=CC1=C(C)C2=N/C1=C\C1=C(C)C3=C4/C(=C5\N=C(/C=C6/C(C)=C(C=C)/C(=C/2)N6[Mg]N14)C(C)=C5CCC(=O)[O-])[C@@H](C(=O)OC)C3=O

The same reaction in each source database:
- ModelSEED: NADPH + H+ + Divinylprotochlorophyllide + photon (417 to 472 nm, indigo/blue) = NADP + Divinyl chlorophyllide a

Names: divinylprotochlorophyllide oxidoreductase (light-dependent, 450 nm); R_DVPCHLD450OR

Source identifiers: ModelSEED rxn35390
MetaNetX MNXR180930
